Pathway: estrogen biosynthesis
Organism: Rattus norvegicus (Rat)

Class: Steroid biosynthesis

Member: Estradiol 17-beta-dehydrogenase 1, gene Hsd17b1, UniProt P51657, EC 1.1.1.62
  17beta-estradiol + NAD(+) = estrone + NADH + H(+) [RHEA:24612] PMID:7925110
  17beta-estradiol + NADP(+) = estrone + NADPH + H(+) [RHEA:24616] PMID:7925110
  Location: Cytoplasm
  Function: Favors the reduction of estrogens and androgens. Uses preferentially NADH.
Member: Very-long-chain 3-oxoacyl-CoA reductase, gene Hsd17b12, UniProt Q6P7R8, EC 1.1.1.330, 1.1.1.62
  a very-long-chain (3R)-3-hydroxyacyl-CoA + NADP(+) = a very-long-chain 3-oxoacyl-CoA + NADPH + H(+) [RHEA:48680]
  17beta-estradiol + NAD(+) = estrone + NADH + H(+) [RHEA:24612]
  17beta-estradiol + NADP(+) = estrone + NADPH + H(+) [RHEA:24616]
  3-oxooctadecanoyl-CoA + NADPH + H(+) = (3R)-hydroxyoctadecanoyl-CoA + NADP(+) [RHEA:39151]
  (7Z,10Z,13Z,16Z)-3-oxodocosatetraenoyl-CoA + NADPH + H(+) = (3R)-hydroxy-(7Z,10Z,13Z,16Z)-docosatetraenoyl-CoA + NADP(+) [RHEA:39323]
  3-oxo-(7Z,10Z,13Z,16Z,19Z)-docosapentaenoyl-CoA + NADPH + H(+) = (3R)-hydroxy-(7Z,10Z,13Z,16Z,19Z)-docosapentaenoyl-CoA + NADP(+) [RHEA:39459]
  3-oxo-(8Z,11Z,14Z)-eicosatrienoyl-CoA + NADPH + H(+) = (3R)-hydroxy-(8Z,11Z,14Z)-eicosatrienoyl-CoA + NADP(+) [RHEA:39311]
  Location: Endoplasmic reticulum membrane; Multi-pass membrane protein
  Evidence for the pathway: by similarity
Member: 3-keto-steroid reductase/17-beta-hydroxysteroid dehydrogenase 7, gene Hsd17b7, UniProt Q62904, EC 1.1.1.270, 1.1.1.210, 1.1.1.62
  estrone + NADPH + H(+) => 17beta-estradiol + NADP(+) [RHEA:24616] PMID:9658408
  a 3-oxosteroid + NADPH + H(+) => a 3beta-hydroxysteroid + NADP(+) [RHEA:34787] PMID:6946726
  4alpha-methyl-5alpha-cholest-7-en-3-one + NADPH + H(+) => 4alpha-methyl-5alpha-cholest-7-en-3beta-ol + NADP(+) [RHEA:18409] PMID:6946726
  4alpha-methyl-5alpha-cholest-8-en-3-one + NADPH + H(+) => 4alpha-methyl-5alpha-cholest-8-en-3beta-ol + NADP(+) [RHEA:46832]
  3-dehydro-4alpha-methylzymosterol + NADPH + H(+) => 4alpha-methylzymosterol + NADP(+) [RHEA:36379]
  zymosterone + NADPH + H(+) => zymosterol + NADP(+) [RHEA:33459]
  5alpha-cholest-8-en-3-one + NADPH + H(+) => 5alpha-cholest-8-en-3beta-ol + NADP(+) [RHEA:46852]
  17beta-hydroxy-5alpha-androstan-3-one + NADPH + H(+) => 5alpha-androstane-3beta,17beta-diol + NADP(+) [RHEA:16297]
  17beta-hydroxy-5alpha-androstan-3-one + NADPH + H(+) => 5alpha-androstane-3alpha,17beta-diol + NADP(+) [RHEA:42116]
  Location: Endoplasmic reticulum membrane; Single-pass membrane protein
  Evidence for the pathway: experimental (PMID:9658408)
Member: (3R)-3-hydroxyacyl-CoA dehydrogenase, gene Hsd17b8, UniProt Q6MGB5, EC 1.1.1.n12, 1.1.1.62, 1.1.1.239
  a (3R)-3-hydroxyacyl-CoA + NAD(+) => a 3-oxoacyl-CoA + NADH + H(+) [RHEA:32711]
  17beta-estradiol + NAD(+) <=> estrone + NADH + H(+) [RHEA:24612]
  testosterone + NAD(+) => androst-4-ene-3,17-dione + NADH + H(+) [RHEA:14929]
  17beta-hydroxy-5alpha-androstan-3-one + NAD(+) => 5alpha-androstan-3,17-dione + NADH + H(+) [RHEA:41992]
  Location: Mitochondrion matrix
  Evidence for the pathway: by similarity
